SynGO synapse annotation of Ptpra
GO-CAM causal activity model. Organism: Mus musculus.
Rationale: Lack of PTPRA impairs LTP in hippocampal slices.. Experimental description: Materials and methods Gene targeting Briefly, a IRES/β-geo cassette was inserted under the control of the endogenous Ptpra promoter; this left no detectable RPTPα protein expressed. The mutation was propagated on a mixed 129SvEv × 129SvJ background, and for electrophysiological and behavioral studies was also backcrossed five times into C57/Bl6.

Annotated activities:
1. activity of Ptpra [PMID 12912911]
   part of: modulation of chemical synaptic transmission (occurs in Schaffer collateral - CA1 synapse) [PMID 12912911]

Gene products: Ptpra